Type: protein
Organism: Homo sapiens

Curated causal relations that act on it:
- histamine (small molecule) up-regulates the activity of [this protein] by chemical activation.
  Evidence (PMID 31160049; Homo sapiens, HEK-293A cell; Ligand-GPCR dataset): Here we systematically quantified ligand-induced interactions between 148 GPCRs and all 11 unique G alpha subunit C-termini. For each receptor, we probed chimeric G alpha subunit activation via a transforming growth factor-alpha (TGF alpha) shedding response in HEK293 cells lacking endogenous Gq/11- and G12/13- signaling.   We defined positive coupling if any member of the subfamily scored LogRAi ≥ -1 and negative coupling if all of the members scored LogRAi < -1 (Figure 3A-B). ROC analysis gives AUC = 0.78 (Figure S4A) when considering high-confidence known coupling data and suggested a threshold of LogRAi ≥ -1.0 for defining true couplings.   The score associated to this interaction has a LogRAi ≥ -1.0.

Regulated entity: HRH4
Identifier: Q9H3N8
Protein name: Histamine H4 receptor